One lipid class (a kind of Monoacylglycero-3-phosphoinositol), from SwissLipids.
SMILES: OC(COC([*])=O)COP([O-])(=O)OC1C(O)C(O)C(O)C(O)C1O

The entry described above is 1-acylglycero-3-phospho-1-inositol.